Curated chemical-gene interactions, Comparative Toxicogenomics Database
Organism: Homo sapiens

Interactions in context:
- the compound inhibits the reaction [Acetylcholine results in increased activity of [CHRNA9 protein binds to CHRNA10 protein]] (PMID 18602458)
- CYP2A6 protein results in increased oxidation of the compound (PMID 17156750)
- CYP2E1 protein results in increased metabolism of the compound (PMID 8558417)
- CYP2E1 protein results in increased oxidation of the compound (PMID 17156750)
- Ditiocarb inhibits the reaction [CYP2E1 protein results in increased metabolism of the compound] (PMID 8558417)

Compound: 4-xylene (MeSH C031286)
